SLC27A6, solute carrier family 27 (fatty acid transporter), member 6 (Homo sapiens)

Lipid-related gene in the LIPID MAPS Proteome Database (LMP002314). Gene ID 28965. UniProt Q9Y2P4.

Synonyms: ACSVL2; FACVL2; FATP6; VLCS-H1
Alternate names: long-chain fatty acid transport protein 6; FATP-6; VLCSH1; hVLCS-H1; fatty acid transport protein 6; solute carrier family 27 member 6; very long-chain acyl-CoA synthetase homolog 1; fatty-acid-Coenzyme A ligase, very long-chain 2
Map Location: 5q23.3
Summary: This gene encodes a member of the fatty acid transport protein family (FATP). FATPs are involved in the uptake of long-chain fatty acids and have unique expression patterns. Alternatively spliced transcript variants encoding the same protein have been found for this gene. [provided by RefSeq, Jul 2008]
Function: Involved in translocation of long-chain fatty acids (LFCA) across the plasma membrane. Thought to function as the predominant fatty acid protein transporter in heart.
Similarity: Belongs to the ATP-dependent AMP-binding enzyme family.
Subcellular Location: Membrane ; Multi-pass membrane protein {ECO
Tissue Specificity: Strongly expressed in heart and localizes to cardiac myocytes. Expressed at moderate levels in placenta, testis, and adrenal glands. Expressed at very low levels in kidney, bladder and uterus.
KEGG pathways: PPAR signaling pathway
Reactome pathways: Transport of fatty acids; Transport of vitamins, nucleosides, and related molecules
GO function: long-chain fatty acid-CoA ligase activity (TAS); nucleotide binding (IEA); very long-chain fatty acid-CoA ligase activity (IEA)
GO process: long-chain fatty acid metabolic process (TAS); long-chain fatty acid transport (TAS); transmembrane transport (TAS); very long-chain fatty acid metabolic process (TAS)
GO component: integral component of membrane (IEA); plasma membrane (TAS)
Domains: AMP-binding enzyme C-terminal domain; AMP-binding, conserved site; AMP-dependent synthetase/ligase